UDP-N-acetyl-alpha-D-glucosamine biosynthesis in Fervidobacterium nodosum (strain ATCC 35602 / DSM 5306 / Rt17-B1)

Class: Nucleotide-sugar biosynthesis

Sub-pathway: N-acetyl-alpha-D-glucosamine 1-phosphate from alpha-D-glucosamine 6-phosphate (route II)
Step 2 of 2: Bifunctional protein GlmU, gene glmU (Fnod_0605), UniProt A7HKM7, EC 2.7.7.23, 2.3.1.157
  alpha-D-glucosamine 1-phosphate + acetyl-CoA = N-acetyl-alpha-D-glucosamine 1-phosphate + CoA + H(+) [RHEA:13725]
  N-acetyl-alpha-D-glucosamine 1-phosphate + UTP + H(+) = UDP-N-acetyl-alpha-D-glucosamine + diphosphate [RHEA:13509]
  Cofactors: Mg(2+)
  Location: Cytoplasm
  Function: Catalyzes the last two sequential reactions in the de novo biosynthetic pathway for UDP-N-acetylglucosamine (UDP-GlcNAc). The C-terminal domain catalyzes the transfer of acetyl group from acetyl coenzyme A to glucosamine-1-phosphate (GlcN-1-P) to produce N-acetylglucosamine-1-phosphate (GlcNAc-1-P), which is converted into UDP-GlcNAc by the transfer of uridine 5-monophosphate (from uridine 5-triphosphate), a reaction catalyzed by the N-terminal domain.
  Evidence for the pathway: by sequence model

Sub-pathway: UDP-N-acetyl-alpha-D-glucosamine from N-acetyl-alpha-D-glucosamine 1-phosphate
Step 1 of 1: Bifunctional protein GlmU, gene glmU (Fnod_0605), UniProt A7HKM7, EC 2.7.7.23, 2.3.1.157
  alpha-D-glucosamine 1-phosphate + acetyl-CoA = N-acetyl-alpha-D-glucosamine 1-phosphate + CoA + H(+) [RHEA:13725]
  N-acetyl-alpha-D-glucosamine 1-phosphate + UTP + H(+) = UDP-N-acetyl-alpha-D-glucosamine + diphosphate [RHEA:13509]
  Cofactors: Mg(2+)
  Location: Cytoplasm
  Evidence for the pathway: by sequence model
